Curated chemical-gene interactions, Comparative Toxicogenomics Database
Organism: Homo sapiens

Effects on cell and tissue processes:
- the compound metabolite affects ATP biosynthetic process, in HCT116 Cells (PMID 35435491)

Compound: buparvaquone (MeSH C046326)
